Caption: Modules for cofactor balancing and phosphorylation. Modules of (A) ATP regeneration by polyphosphate, (B) direct phosphorylation of starch by inorganic phosphate (C) direct phosphorylation of glucose by polyphosphate, (D) direct phosphorylation of xylulose by polyphosphate, (E) NAD+ regeneration by water-forming NADH oxidase, (F) the purge valve for NADP+/NADPH, (G) NAD(P)H regeneration by phosphite, and (H) NAD+ salvage synthesis. Red, blue, and orange boxes indicate the input, output, and the substrate required for the module. PPK, polyphosphate kinase; polyPn, polyphosphate; GP, glucan phosphorylase; PGM, phosphoglucomutase; G1P, glucose 1-phosphate; G6P, glucose 6-phosphate; PGK, polyphosphate-dependent glucokinase; XI, xylose isomerase; PXK, polyphosphate-dependent xylulokinase; Xyl, xylose; Xlu, xylulose; Xu5P, xylulose 5-phosphate; NOX, NADH oxidase; PDH, phosphite dehydrogenase; NAM, nicotinamide; ADPR, adenosine diphosphate ribose. ENZNAD+ and ENZNAPD+ indicates enzymes that use NAD+ or NADP+ as a cofactor; m indicates the time of NADH and NADPH regeneration; n indicates the time of NADPH consumption downstream of the module.
Paper: Modules for in vitro metabolic engineering: Pathway assembly for bio-based production of value-added chemicals. Hironori Taniguchi, et al. Synth Syst Biotechnol. 2017 Jun;2(2):65-74. PMC5636945, Fig. 4
Pathway figure: Modules for cofactor balancing and phosphorylation
